Pathway figure: The PM has increased expression of genes in the hisidine biosynthesis pathway compared to the WT in standard media
Paper: Transcriptomic analysis of Clostridium thermocellum Populus hydrolysate-tolerant mutant strain shows increased cellular efficiency in response to Populus hydrolysate compared to the wild type strain. Jessica L Linville, et al. BMC Microbiol. 2014;14:215-215. PMC4236516, F3

Caption: The PM has increased expression of genes in the hisidine biosynthesis pathway compared to the WT in standard media. Genes colored geen have greater than 2-fold higher expression and genes colored red have a greater than 2-fold lower expression in the PM than the WT in standard media. The extent of gene expression change and expression levels in other comparisons are given in Table . PRPP, 5-phosphoribosyl 1-pyrophosphate. ACR, aminoimidazole carboxamide ribonucleotide.
